Glycerylphosphorylcholine
Danio rerio, Comparative Toxicogenomics Database, MeSH D005997

Effects on cell and tissue processes:
- [mefentrifluconazole affects phosphatidylcholine metabolic process] which affects the abundance of Glycerylphosphorylcholine, in Liver (PMID 34999168)
- [1-Methyl-4-phenyl-1,2,3,6-tetrahydropyridine affects phospholipid metabolic process] which results in decreased abundance of Glycerylphosphorylcholine, in Embryo, Nonmammalian (PMID 38925209)
- nicotinamide-beta-riboside inhibits the reaction [[1-Methyl-4-phenyl-1,2,3,6-tetrahydropyridine affects phospholipid metabolic process] which results in decreased abundance of Glycerylphosphorylcholine], in Embryo, Nonmammalian (PMID 38925209)
